Regulon: Fur regulon
Species: Geobacter uraniumreducens Rf4
Database: RegPrecise 3
Biological process: Iron homeostasis
Effector: Iron ion, (Fe2+)
Regulator family: FUR
Regulator locus tag: Gura_3002
Regulog: Fur - Desulfuromonadales
Regulator type: Transcription factor
Regulation mode: repressor (activator)
Size: 5 genes in 3 operons
Method: comparative genomics reconstruction; positions are relative to the first gene's start codon

Regulated operons:
Operon feoB1-Gura_3000-ideR
  Site: ATGAAAGTGATAATCAA at -51 (score 5.3)
  feoB1 (Gura_3001): Ferrous iron transport protein B
  Gura_3000: hypothetical protein
  ideR (Gura_2999): iron (metal) dependent repressor, DtxR family
Operon fur
  Site: GTGAAAATCACTTTCAA at 0 (score 5.7)
  fur (Gura_3002): Ferric uptake regulation protein FUR
Operon psp
  Sites: TTGAAAAAGACTTTCAA at -225 (score 5.6); ATGAAAGTGGATATCAA at -130 (score 5.2)
  psp (Gura_0930): Iron-regulated porin, similar to phosphate-selective porin
